RHEA:13829: GDP-4-dehydro-D-rhamnose reductase

Enzyme classification: EC 1.1.1.187, GDP-4-dehydro-D-rhamnose reductase; EC 1.1.1.281, GDP-4-dehydro-6-deoxy-D-mannose reductase
Equation: GDP-alpha-D-rhamnose + NADP(+) = GDP-4-dehydro-alpha-D-rhamnose + NADPH + H(+)
Left side:
- GDP-alpha-D-rhamnose [GDP-6-deoxy-α-D-mannose(2−)]: CHEBI:58224; formula C16H23N5O15P2, charge -2; SMILES C[C@H]1O[C@H](OP(=O)([O-])OP(=O)([O-])OC[C@H]2O[C@@H](n3cnc4c(=O)[nH]c(N)nc43)[C@H](O)[C@@H]2O)[C@@H](O)[C@@H](O)[C@@H]1O
- NADP(+) [NADP(3−)]: CHEBI:58349; formula C21H25N7O17P3, charge -3; SMILES NC(=O)c1ccc[n+]([C@@H]2O[C@H](COP(=O)([O-])OP(=O)([O-])OC[C@H]3O[C@@H](n4cnc5c(N)ncnc54)[C@H](OP(=O)([O-])[O-])[C@@H]3O)[C@@H](O)[C@H]2O)c1
Right side:
- GDP-4-dehydro-alpha-D-rhamnose [GDP-4-dehydro-6-deoxy-α-D-mannose(2−)]: CHEBI:57964; formula C16H21N5O15P2, charge -2; SMILES C[C@H]1O[C@H](OP(=O)([O-])OP(=O)([O-])OC[C@H]2O[C@@H](n3cnc4c(=O)[nH]c(N)nc43)[C@H](O)[C@@H]2O)[C@@H](O)[C@@H](O)C1=O
- NADPH [NADPH(4−)]: CHEBI:57783; formula C21H26N7O17P3, charge -4; SMILES NC(=O)C1=CN([C@@H]2O[C@H](COP(=O)([O-])OP(=O)([O-])OC[C@H]3O[C@@H](n4cnc5c(N)ncnc54)[C@H](OP(=O)([O-])[O-])[C@@H]3O)[C@@H](O)[C@H]2O)C=CC1
- H(+) [hydron]: CHEBI:15378; formula H, charge 1; SMILES [H+]
Reaction SMILES (left to right): C[C@H]1O[C@H](OP(=O)([O-])OP(=O)([O-])OC[C@H]2O[C@@H](N3C=NC4=C3N=C(N)NC4=O)[C@H](O)[C@@H]2O)[C@@H](O)[C@@H](O)[C@@H]1O.NC(=O)C1=CC=C[N+]([C@@H]2O[C@H](COP(=O)([O-])OP(=O)([O-])OC[C@H]3O[C@@H](N4C=NC5=C4N=CN=C5N)[C@H](OP(=O)([O-])[O-])[C@@H]3O)[C@@H](O)[C@H]2O)=C1>>C[C@H]1O[C@H](OP(=O)([O-])OP(=O)([O-])OC[C@H]2O[C@@H](N3C=NC4=C3N=C(N)NC4=O)[C@H](O)[C@@H]2O)[C@@H](O)[C@@H](O)C1=O.NC(=O)C1=CN([C@@H]2O[C@H](COP(=O)([O-])OP(=O)([O-])OC[C@H]3O[C@@H](N4C=NC5=C4N=CN=C5N)[C@H](OP(=O)([O-])[O-])[C@@H]3O)[C@@H](O)[C@H]2O)C=CC1.[H+]
Status: approved, chemically balanced.
Gene Ontology function: GO:0004090 carbonyl reductase (NADPH) activity
Cross-references: MetaCyc GDP-4-DEHYDRO-D-RHAMNOSE-REDUCTASE-RXN; KEGG R03399
Specific form of: a secondary alcohol + NADP(+) = a ketone + NADPH + H(+) (RHEA:19257)

Enzymes curated in Swiss-Prot (2 proteins, 2 organisms):
- Aneurinibacillus thermoaerophilus: rmd, GDP-6-deoxy-D-mannose reductase (Q6T1X6; experimental; PMID:11096116, PMID:19459932)
- Pseudomonas aeruginosa (strain ATCC 15692 / DSM 22644 / CIP 104116 / JCM 14847 / LMG 12228 / 1C / PRS 101 / PAO1): rmd, GDP-6-deoxy-D-mannose reductase (Q9HTB6; experimental; PMID:11856318, PMID:9781879)

Literature: PMID:4386238, PMID:4398966, PMID:11096116, PMID:11856318
